Ortholog: 4-hydroxybenzoate-CoA ligase
KEGG ortholog K04105
Symbol: hbaA
EC: 6.2.1.27, 6.2.1.25

[Reactions catalysed]
ATP + 4-Hydroxybenzoate + CoA <=> AMP + Diphosphate + 4-Hydroxybenzoyl-CoA (R01300)
ATP + Benzoate + CoA <=> AMP + Diphosphate + Benzoyl-CoA (R01422)

[Pathways]
Benzoate degradation (map00362)
Aminobenzoate degradation (map00627)
Metabolic pathways (map01100)
Microbial metabolism in diverse environments (map01120)
Degradation of aromatic compounds (map01220)

[Functional classification]
Enzymes > 6. Ligases > 6.2  Forming carbon-sulfur bonds > 6.2.1  Acid-thiol ligases > 6.2.1.25  benzoate---CoA ligase
Enzymes > 6. Ligases > 6.2  Forming carbon-sulfur bonds > 6.2.1  Acid-thiol ligases > 6.2.1.27  4-hydroxybenzoate---CoA ligase

[Cross-references]
GO: 0018859 0018858

[References]
Gibson J et al. 4-hydroxybenzoyl coenzyme A reductase (dehydroxylating) is required for anaerobic degradation of 4-hydroxybenzoate by Rhodopseudomonas palustris and shares features with molybdenum-containing hydroxylases. J Bacteriol 179:634-42 (1997) PMID:9006014
Gibson J et al. 4-Hydroxybenzoate-coenzyme A ligase from Rhodopseudomonas palustris: purification, gene sequence, and role in anaerobic degradation. J Bacteriol 176:634-41 (1994) PMID:8300518
